Human-GEM: Eicosanoid metabolism
Organism: Homo sapiens
59 reactions and 40 genes.

reaction | equation | compartment | EC | gene rule | PMID
Arachidonate: oxygen 12-oxidoreductase | arachidonate + O2 => 12(R)-HPETE | cytosol | 1.13.11.- | ALOX12B | -
(13E)-(15S)-11alpha,15-dihydroxy-9-oxoprost-13-enoate:NADP+ 15-oxidoreductase | (13E)-11alpha-hydroxy-9,15-dioxoprost-13-enoate + H+ + NADPH <=> NADP+ + prostaglandin E1 | cytosol | 1.1.1.197 | DHRS4 or CBR1 or CBR3 | -
leukotriene C4 hydrolysis | H2O + leukotriene C4 <=> glycine + leukotriene F4 | cytosol | - | - | -
LTD4 hydrolysis | H2O + LTD4 <=> glycine + leukotriene E4 | cytosol | 3.4.13.19 | - | -
leukotriene F4 hydrolysis | H2O + leukotriene F4 <=> glutamate + leukotriene E4 | cytosol | - | - | -
leukotriene C4 synthase (leukotriene A4) | GSH + leukotriene A4 => leukotriene C4 | endoplasmic reticulum | 4.4.1.20 | LTC4S | -
leukotriene-C4 hydrolase | H2O + leukotriene C4 <=> glutamate + LTD4 | endoplasmic reticulum | 2.3.2.2 | GGT5 or GGT1 or GGTLC2 or GGT7 or GGTLC1 or GGT6 | -
cytochrome P450 (arachidonate to 12-hydroxy-arachidonate) | arachidonate + H+ + NADPH + O2 => 12-hydroxy-arachidonate + H2O + NADP+ | endoplasmic reticulum | 1.14.14.1 | CYP2F1 | -
cytochrome P450 (arachidonate to 18-hydroxy-arachidonate) | arachidonate + H+ + NADPH + O2 => 18-hydroxy-arachidonate + H2O + NADP+ | endoplasmic reticulum | 1.14.14.1 | CYP4F8 | -
cytochrome P450 (arachidonate to 20-HETE) | arachidonate + H+ + NADPH + O2 => 20-HETE + H2O + NADP+ | endoplasmic reticulum | 1.14.14.1 | CYP4F12 | -
prostaglandin-endoperoxide synthase (arachidonate to prostaglandin H2) | arachidonate + H+ + NADPH + 2 O2 => H2O + NADP+ + prostaglandin H2 | cytosol | 1.14.99.1 | PTGS2 or PTGS1 | -
prostaglandin-endoperoxide synthase (arachidonate to prostaglandin H2) | arachidonate + H+ + NADPH + 2 O2 => H2O + NADP+ + prostaglandin H2 | endoplasmic reticulum | 1.14.99.1 | PTGS2 or PTGS1 | -
prostaglandin-D synthase (prostaglandin D2) | prostaglandin D2 <=> prostaglandin H2 | endoplasmic reticulum | 5.3.99.2 | PTGDS or HPGDS | -
prostaglandin E synthase (prostaglandin E2) | prostaglandin E2 <=> prostaglandin H2 | endoplasmic reticulum | 5.3.99.3 | PTGES3 or PTGES2 or PTGES | -
20-OH-LTB4 to 20-COOH-LTB4 conversion | 20-OH-LTB4 + O2 => 20-COOH-LTB4 + H+ + H2O | endoplasmic reticulum | - | - | -
Cytochrome P450 Leukotriene B4 | 20-OH-LTB4 + NADPH + 1.5 O2 => 20-COOH-LTB4 + 2 H2O + NADP+ | endoplasmic reticulum | - | - | 11160764, 2172735, 3001504
Phosphatidate Phosphatase | 1-lyso-2-arachidonoyl-phosphatidate + H2O <=> 2-arachidonoylglycerol + Pi | Golgi apparatus | 3.1.3.4 | PLPP3 | 11641243
Phosphatidate Phosphatase | 1-lyso-2-arachidonoyl-phosphatidate + H2O <=> 2-arachidonoylglycerol + Pi | endoplasmic reticulum | 3.1.3.4 | PLPP3 | 11641243
Prostaglandin-Endoperoxide Synthase | 2-arachidonoylglycerol + O2 => 12-hydroperoxyeicosatetraenoate-glyceryl-ester | endoplasmic reticulum | 1.14.99.1 | PTGS2 or PTGS1 | 12244105
prostaglandin E2 to prostaglandin A2 conversion | prostaglandin E2 <=> H2O + prostaglandin A2 | mitochondria | - | - | 10200320, 234423
Glutathione Transferase | GSH + prostaglandin A2 <=> S-(PGA2)-glutathione | mitochondria | 2.5.1.18 | MGST1 or GSTZ1 or GSTK1 | 9755286
long-chain-fatty-acid-CoA ligase | 6,7-dihydro-5-oxo-12-epi-LTB4 + ATP + CoA => 5-oxo-12(R)-hydroxy-eicosa-(8E,10E,14Z)-trienoyl-CoA + AMP + PPi | mitochondria | 6.2.1.3 | ACSL4 or ACSL3 or ACSL1 or ACSL6 or ACSL5 | 9784915
long-chain-fatty-acid-CoA ligase | 6,7-dihydro-5-oxo-12-epi-LTB4 + ATP + CoA => 5-oxo-12(R)-hydroxy-eicosa-(8E,10E,14Z)-trienoyl-CoA + AMP + PPi | endoplasmic reticulum | 6.2.1.3 | ACSL4 or ACSL3 or SLC27A2 or ACSL1 or ACSL6 or ACSL5 | 9784915
long-chain-fatty-acid-CoA ligase | 6,7-dihydro-5-oxo-12-epi-LTB4 + ATP + CoA => 5-oxo-12(R)-hydroxy-eicosa-(8E,10E,14Z)-trienoyl-CoA + AMP + PPi | peroxisome | 6.2.1.3 | ACSL4 or ACSL3 or SLC27A2 or ACSL1 or ACSL6 or ACSL5 | 9784915
3-hydroxyacyl-CoA dehydrogenase | 3(S),12(R)-dihydroxy-5-oxo-eicosa-(8E,10E,14Z)-trienoyl-CoA + NAD+ <=> 3,5-dioxo-12(R)-hydroxy-eicosa-(8E,10E,14Z)-trienoyl-CoA + H+ + NADH | cytosol | 1.1.1.35 | HSD17B10 | 7649996
palmitoyl-CoA hydrolase | 3-oxo-10(R)-hydroxy-octadeca-(6E,8E,12Z)-trienoyl-CoA + H2O <=> 3-oxo-10(R)-hydroxy-octadeca-(6E,8E,12Z)-trienoate + CoA + H+ | cytosol | 3.1.2.2 | BAAT or ACOT1 | 11673457
3-hydroxyacyl-CoA dehydrogenase | 3(S),12(S)-dihydroxy-5-oxo-eicosa-(8E,10E,14Z)-trienoyl-CoA + NAD+ <=> 3,5-dioxo-12(S)-hydroxy-eicosa-(8E,10E,14Z)-trienoyl-CoA + H+ + NADH | cytosol | 1.1.1.35 | HSD17B10 | 7649996
palmitoyl-CoA hydrolase | 3-oxo-10(S)-hydroxy-octadeca-(6E,8E,12Z)-trienoyl-CoA + H2O <=> 3-oxo-10(S)-hydroxy-octadeca-(6E,8E,12Z)-trienoate + CoA + H+ | cytosol | 3.1.2.2 | BAAT or ACOT1 | 11673457
prostaglandin J2 isomerisation (delta-12-prostaglandin J2) | prostaglandin J2 <=> delta-12-prostaglandin J2 | mitochondria | - | - | 11786541, 8521498
Glutathione Transferase | delta-12-prostaglandin J2 + GSH <=> S-(9-deoxy-delta9,12-PGD2)-glutathione | mitochondria | 2.5.1.18 | MGST1 or GSTZ1 or GSTK1 | 9755286
prostaglandin J2 to delta-12-prostaglandin J2 conversion | prostaglandin J2 <=> delta-12-prostaglandin J2 | endoplasmic reticulum | - | - | 11786541, 8521498
Glutathione Transferase | delta-12-prostaglandin J2 + GSH <=> S-(9-deoxy-delta9,12-PGD2)-glutathione | endoplasmic reticulum | 2.5.1.18 | MGST1 or MGST2 or MGST3 | 9755286
Leukotriene-B4 20-Monooxygenase | 10,11-dihydro-12-epi-LTB4 + H+ + NADPH + O2 => 20-OH-10,11-dihydro-LTB4 + H2O + NADP+ | cytosol | 1.14.14.94 | - | 8244977, 9862787
Leukotriene-B4 20-Monooxygenase | 10,11-dihydro-12-epi-LTB4 + H+ + NADPH + O2 => 20-OH-10,11-dihydro-LTB4 + H2O + NADP+ | endoplasmic reticulum | 1.14.14.94 | CYP4F22 or CYP4F2 or CYP4F3 | 8244977, 9862787
palmitoyl-CoA hydrolase | 3(S),10(R)-OH-octadeca-6-trans-4,12-cis-trienoyl-CoA + H2O <=> 3(S),10(R)-OH-octadeca-6-trans-4,12-cis-trienoate + CoA + H+ | cytosol | 3.1.2.2 | BAAT or ACOT1 | 11673457
long-chain-fatty-acid-CoA ligase | 10,11-dihydro-12-epi-LTB4 + ATP + CoA => 10,11-dihydro-LTB4-CoA + AMP + PPi | mitochondria | 6.2.1.3 | ACSL4 or ACSL3 or ACSL1 or ACSL6 or ACSL5 | 9784915
long-chain-fatty-acid-CoA ligase | 10,11-dihydro-12-epi-LTB4 + ATP + CoA => 10,11-dihydro-LTB4-CoA + AMP + PPi | endoplasmic reticulum | 6.2.1.3 | ACSL4 or ACSL3 or SLC27A2 or ACSL1 or ACSL6 or ACSL5 | 9784915
long-chain-fatty-acid-CoA ligase | 10,11-dihydro-12-epi-LTB4 + ATP + CoA => 10,11-dihydro-LTB4-CoA + AMP + PPi | peroxisome | 6.2.1.3 | ACSL4 or ACSL3 or SLC27A2 or ACSL1 or ACSL6 or ACSL5 | 9784915
3-hydroxyacyl-CoA dehydrogenase | 3(S),5(S),12(R)-trihydroxy-eicosa-8-trans-6,14-cis-trienoyl-CoA + NAD+ <=> 3-oxo-5(S),12(R)-dihydroxy-eicosa-8-trans-6,14-cis-trienoyl-CoA + H+ + NADH | cytosol | 1.1.1.35 | HSD17B10 | 11368003, 9862787
arachidonate to 9-peroxy-(5Z,7E,11Z,14Z)-eicosatetraenoate conversion | 3 arachidonate + 5 H+ + 5 O2- => 3 9-peroxy-(5Z,7E,11Z,14Z)-eicosatetraenoate + 4 H2O | cytosol | - | - | 2123555
arachidonate to 12-peroxy-(5Z,8Z,10E,14Z)-eicosatetraenoate conversion | 3 arachidonate + 5 H+ + 5 O2- => 3 12-peroxy-(5Z,8Z,10E,14Z)-eicosatetraenoate + 4 H2O | cytosol | - | - | 2123555
arachidonate to 8-peroxy-(5Z,9E,11Z,14Z)-eicosatetraenoate conversion | 4 arachidonate + 5 O2 => 4 8-peroxy-(5Z,9E,11Z,14Z)-eicosatetraenoate + 2 H2O | cytosol | - | - | 2123555
arachidonate to 11-peroxy-(5Z,8Z,12E,14Z)-eicosatetraenoate conversion | 3 arachidonate + 5 H+ + 5 O2- => 3 11-peroxy-(5Z,8Z,12E,14Z)-eicosatetraenoate + 4 H2O | cytosol | - | - | 2123555
palmitoyl-CoA hydrolase (15(S)-HPETE) | 15(S)-HPETE <=> 15(S)-HEPE + H2O | cytosol | 3.1.2.2 | - | 11034610
Arachidonate 5-Lipoxygenase | (18R)-HEPE + O2 => 5,6-epoxy,(18R)-HEPE + H2O | nucleus | 1.13.11.34 | ALOX5 | 11034610
Glutathione Transferase | 9-deoxy-delta12-PGD2 + GSH <=> S-(9-deoxy-delta12-PGD2)-glutathione | mitochondria | 2.5.1.18 | MGST1 or GSTZ1 or GSTK1 | 9755286
Glutathione Transferase | GSH + prostaglandin J2 <=> S-(PGJ2)-glutathione | mitochondria | 2.5.1.18 | MGST1 or GSTZ1 or GSTK1 | 9755286
Glutathione Transferase | GSH + prostaglandin J2 <=> S-(PGJ2)-glutathione | endoplasmic reticulum | 2.5.1.18 | MGST1 or MGST2 or MGST3 | 9755286
prostaglandin D2 dehydration (9-deoxy-delta12-PGD2) | 2 H+ + prostaglandin D2 <=> 9-deoxy-delta12-PGD2 + H2O | endoplasmic reticulum | - | - | 9755286
Glutathione Transferase | 9-deoxy-delta12-PGD2 + GSH <=> S-(9-deoxy-delta12-PGD2)-glutathione | endoplasmic reticulum | 2.5.1.18 | MGST1 or MGST2 or MGST3 | 9755286
Glutathione Transferase | GSH + prostaglandin A2 <=> S-(PGA2)-glutathione | endoplasmic reticulum | 2.5.1.18 | MGST1 or MGST2 or MGST3 | 9755286
Glutathione Transferase | GSH + prostaglandin A1 <=> S-(PGA1)-glutathione | mitochondria | 2.5.1.18 | MGST1 or GSTZ1 or GSTK1 | 9755286
Glutathione Transferase | GSH + prostaglandin A1 <=> S-(PGA1)-glutathione | endoplasmic reticulum | 2.5.1.18 | MGST1 or MGST2 or MGST3 | 9755286
palmitoyl-CoA hydrolase | 18-CoA-18-oxo-dinor-LTB4 + H2O <=> CoA + H+ + omega-carboxy-trinor-LTB4 | cytosol | 3.1.2.2 | BAAT or ACOT1 | 11673457
3-hydroxyacyl-CoA dehydrogenase | 20-CoA-20-oxo-18r-hydroxy-LTB4 + NAD+ <=> 18,20-dioxo-20-CoA-LTB4 + H+ + NADH | cytosol | 1.1.1.35 | HSD17B10 | 12054595
Prostaglandin-E Synthase | prostaglandin H1 <=> prostaglandin E1 | nucleus | 5.3.99.3 | PTGES3 | 9115911, 9732298
Carbonyl Reductase (NADPH) | 12-oxo-20-carboxy-LTB4 + H+ + NADPH <=> 12-oxo-10,11-dihydro-20-COOH-LTB4 + NADP+ | mitochondria | 1.1.1.184 | DHRS4 | 8244977, 9862787
Carbonyl Reductase (NADPH) | 12-oxo-20-carboxy-LTB4 + H+ + NADPH <=> 12-oxo-10,11-dihydro-20-COOH-LTB4 + NADP+ | peroxisome | 1.1.1.184 | DHRS4 | 8244977, 9862787
Formation of Thromboxane B2 | H2O + thromboxane A2 => thromboxane B2 | cytosol | - | - | 21962087